Organism: Homo sapiens

Steps in order:

Step 1: Disassociation of Processive Complex and Completed Telomere End
At some point in the extension process a sufficient number of regulatory factors that repress telomere extension become bound to the extending telomere. These factors include the TRF1 complexes, TRF2 complexes, telomerase, other factors, and the telomere itself. As repeats are added to the G-rich strand, and once lagging strand synthesis completes the duplex, new binding sites become available for these repressive factors. Once a balance is reached between telomere extension and the telomere repression factors, extension ceases. In this state extension machinery disassociates, leaving the telomere to be folded into a stable conformation.
This module details a single transit through the telomere extension process, detailing the addition of two repeats, and the corresponding synthesis of a section of lagging strand. An actual round of in vivo telomere extension would require thousands of telomere repeat additions, and it is the repressive effect of the factors bound to these repeats that turns off telomere extension (Moldovan et al. 2007).
Equation: Processive complex loaded on telomere:ligated C-strand Okazaki fragments → PCNA homotrimer + Extended And Processed Telomere End + DNA Polymerase delta tetramer
Location: nucleoplasm
Where:
  Processive complex loaded on telomere:ligated C-strand Okazaki fragments = complex of Shelterin complex, PCNA homotrimer, polynucleotide, ligated C-strand Okazaki fragment, DNA Polymerase delta tetramer
  Shelterin complex = complex of TINF2, ACD, TERF1 homodimer, POT1, 2 TERF2IP, TERF2 homodimer
  TERF1 homodimer = complex of 2 TERF1
  TERF2 homodimer = complex of 2 TERF2
  PCNA homotrimer = complex of 3 PCNA
  DNA Polymerase delta tetramer = complex of POLD2, POLD4, POLD3, POLD1
  Extended And Processed Telomere End = complex of Shelterin complex, polynucleotide, ligated C-strand Okazaki fragment
Evidence (PubMed): 15007108, 17512402
Follows, from another pathway: Joining of adjacent Okazaki fragments of the C-strand
Leads on, in another pathway, to: Incorporation Of Extended And Processed Telomere End Into Higher Order T-Loop And Associated Protein Structure; Incorporation Of Extended And Processed Telomere End Into Associated Protein Structure

Participating genes (sub-pathways included) (34): ACD, BLM, CHTF18, CHTF8, CTC1, DNA2, DSCC1, FEN1, LIG1, PCNA, POLA1, POLA2, POLD1, POLD2, POLD3, POLD4, POT1, PRIM1, PRIM2, RFC1, RFC2, RFC3, RFC4, RFC5, RPA1, RPA2, RPA3, STN1, TEN1, TERF1, TERF2, TERF2IP, TINF2, WRN

These steps make up the pathway: Telomere C-strand (Lagging Strand) Synthesis
Reactome R-HSA-174417; GO: telomere maintenance via semi-conservative replication (GO:0032201)

Part of: Extension of Telomeres
Child pathways:
- Telomere C-strand synthesis initiation (followed by: Polymerase switching on the C-strand of the telomere)
- Polymerase switching on the C-strand of the telomere (followed by: Processive synthesis on the C-strand of the telomere)
- Processive synthesis on the C-strand of the telomere

Due to the antiparallel nature of DNA, DNA polymerization is unidirectional, and one strand is synthesized discontinuously. This strand is called the lagging strand. Although the polymerase switching on the lagging strand is very similar to that on the leading strand, the processive synthesis on the two strands proceeds quite differently. Short DNA fragments, about 100 bases long, called Okazaki fragments are synthesized on the RNA-DNA primers first. Strand-displacement synthesis occurs, whereby the primer-containing 5'-terminus of the adjacent Okazaki fragment is folded into a single-stranded flap structure. This flap structure is removed by endonucleases, and the adjacent Okazaki fragments are joined by DNA ligase.
Evidence (PubMed): 15189140